Curated chemical-gene interactions, Comparative Toxicogenomics Database
Organism: organism not stated

The compound results in decreased activity of protein:
- XDH (PMID 10210152)

The compound results in decreased expression of protein:
- XDH (PMID 19286953)

Interactions in context:
- [the compound co-treated with Dimethyl Sulfoxide] inhibits the reaction [Folic Acid results in increased expression of FOS mRNA] (PMID 7922267)
- [the compound co-treated with Dimethyl Sulfoxide] inhibits the reaction [Folic Acid results in increased expression of JUN mRNA] (PMID 7922267)
- the compound inhibits the reaction [[XDH protein results in increased metabolism of Xanthine] which results in increased chemical synthesis of Uric Acid] (PMID 14982945)
- [the compound results in decreased activity of XDH protein] which results in decreased chemical synthesis of Uric Acid (PMID 34044073)
- [the compound results in decreased activity of XDH protein] which results in decreased oxidation of Xanthine (PMID 34044073)
- [the compound results in decreased activity of XDH protein] which results in increased abundance of Hypoxanthine (PMID 9042306)

Compound: Allopurinol (MeSH D000493)
